MNXR118853: reaction in the MetaNetX namespace

Reaction: 2 an oxidized adrenodoxin + 3-dehydroecdysone + H2O = 2 H(+) + 3-dehydro-2-deoxyecdysone + O2 + 2 a reduced  adrenodoxin
Mass and charge balanced.
EC numbers: 1.14.15

The same reaction in each source database:
- MetaCyc RXN-14682: 3-dehydro-2-deoxyecdysone + 2 a reduced  adrenodoxin + dioxygen + 2 H+ => 3-dehydroecdysone + 2 an oxidized adrenodoxin + H2O
- ModelSEED rxn43274: O2 + 2 H+ + 3-Dehydro-2-deoxyecdysone + 2 Reduced-adrenal-ferredoxins = H2O + 3-Dehydroecdysone + 2 Oxidized-adrenal-ferredoxins
